# Sabizabulin hydrochloride (USAN)
KEGG drug D12520

Properties:
* Formula: C21H19N3O4. HCl
* Exact mass: 413.1142
* Mol weight: 413.85

Efficacy:
* Antineoplastic, Tubulin polymerization inhibitor

Pathways of the targets:
* Gap junction (hsa04540)

Classification:
* Target-based classification of drugs > Not elsewhere classified > Cellular process > Cytoskeleton > TUBB

Comment:
* Chemical structure group: DG03253

Cross-references:
* CAS: 2635953-17-0
* PubChem: 497620933
